CTP biosynthesis via salvage pathway in Listeria monocytogenes serotype 4b (strain F2365)

Class: Pyrimidine metabolism

Sub-pathway: CTP from cytidine
Step 1 of 3: Uridine kinase, gene udk (LMOf2365_1516), UniProt Q71ZH3, EC 2.7.1.48
  uridine + ATP = UMP + ADP + H(+) [RHEA:16825]
  cytidine + ATP = CMP + ADP + H(+) [RHEA:24674]
  Location: Cytoplasm
  Evidence for the pathway: by sequence model
